AMP(in) + ADP(out) = AMP(out) + ADP(in)
Rhea reaction RHEA:72851

Participants:
- AMP [adenosine 5'-monophosphate(2−)] (inside): CHEBI:456215; formula C10H12N5O7P, charge -2; SMILES Nc1ncnc2c1ncn2[C@@H]1O[C@H](COP(=O)([O-])[O-])[C@@H](O)[C@H]1O
- ADP [ADP(3−)] (outside): CHEBI:456216; formula C10H12N5O10P2, charge -3; SMILES Nc1ncnc2c1ncn2[C@@H]1O[C@H](COP(=O)([O-])OP(=O)([O-])[O-])[C@@H](O)[C@H]1O
- AMP [adenosine 5'-monophosphate(2−)] (outside): CHEBI:456215; formula C10H12N5O7P, charge -2; SMILES Nc1ncnc2c1ncn2[C@@H]1O[C@H](COP(=O)([O-])[O-])[C@@H](O)[C@H]1O
- ADP [ADP(3−)] (inside): CHEBI:456216; formula C10H12N5O10P2, charge -3; SMILES Nc1ncnc2c1ncn2[C@@H]1O[C@H](COP(=O)([O-])OP(=O)([O-])[O-])[C@@H](O)[C@H]1O
Reaction SMILES (left to right): NC1=NC=NC2=C1N=CN2[C@@H]1O[C@H](COP(=O)([O-])[O-])[C@@H](O)[C@H]1O.NC1=NC=NC2=C1N=CN2[C@@H]1O[C@H](COP(=O)([O-])OP(=O)([O-])[O-])[C@@H](O)[C@H]1O>>NC1=NC=NC2=C1N=CN2[C@@H]1O[C@H](COP(=O)([O-])[O-])[C@@H](O)[C@H]1O.NC1=NC=NC2=C1N=CN2[C@@H]1O[C@H](COP(=O)([O-])OP(=O)([O-])[O-])[C@@H](O)[C@H]1O
Status: approved, transport across a membrane, chemically balanced.
Comment: According to PMID:19429682 and PMID:22185573, it is not clear if the antiporter activity is affected by the membrane potential or by the proton electrochemical gradient.

Enzymes curated in Swiss-Prot (8 proteins, 6 organisms):
- Homo sapiens (Human): SLC25A17, Peroxisomal membrane protein PMP34 (O43808; experimental; PMID:22185573); SLC25A42, Mitochondrial coenzyme A transporter SLC25A42 (Q86VD7; experimental; PMID:19429682)
- Danio rerio (Zebrafish) (Brachydanio rerio): slc25a42, Mitochondrial coenzyme A transporter SLC25A42 (Q0P483; by similarity)
- Mus musculus (Mouse): Slc25a17, Peroxisomal membrane protein PMP34 (O70579; by similarity); Slc25a42, Mitochondrial coenzyme A transporter SLC25A42 (Q8R0Y8; by similarity)
- Rattus norvegicus (Rat): Slc25a42, Mitochondrial coenzyme A transporter SLC25A42 (P0C546; by similarity)
- Xenopus laevis (African clawed frog): slc25a42, Mitochondrial coenzyme A transporter SLC25A42 (Q5PQ27; by similarity)
- Xenopus tropicalis (Western clawed frog) (Silurana tropicalis): slc25a42, Mitochondrial coenzyme A transporter SLC25A42 (Q05AQ3; by similarity)

Literature: PMID:19429682, PMID:22185573
